BUD32 (SGD:S000003494)
Organism: Saccharomyces cerevisiae S288C
Type: Gene Ontology causal activity model

Annotated activities:
- BUD32 has ATP hydrolysis activity [sequence similarity: PMID 23945934]
- BUD32 acts in cellular bud site selection [high throughput mutant phenotypic: PMID 11452010]
- BUD32 acts in positive regulation of transcription by RNA polymerase II [physical interaction: PMID 16874308]
- BUD32 acts in tRNA threonylcarbamoyladenosine modification [mutant phenotype: PMID 21183954]
- BUD32 acts in telomere maintenance [genetic interaction: PMID 16564010]
- BUD32 acts in telomere maintenance via recombination [mutant phenotype: PMID 23390378]
- BUD32 has protein serine/threonine kinase activity; input GRX4 [direct assay: PMID 14519092]
- BUD32 has protein serine/threonine kinase activity [direct assay: PMID 9305753]
Other statements:
- BUD32 (located in cytoplasm) [high throughput direct assay: PMID 14562095]
- BUD32 (located in nucleus) [high throughput direct assay: PMID 14562095]
- BUD32 (part of EKC/KEOPS complex) [direct assay: PMID 16874308]